MetaCyc pathway: 3,8-divinyl-chlorophyllide a biosynthesis II (anaerobic)

12 reactions in ModelSEED biochemistry, ordered through shared intermediates.

1. rxn02288 | Uroporphyrinogen-III carboxy-lyase | 4 H+ + UroporphyrinogenIII => 4 CO2 + CoproporphyrinogenIII | EC 4.1.1.37
2. rxn04704 | coproporphyrinogen-III:S-adenosyl-L-methionine oxidoreductase(decarboxylating) | 2 S-Adenosyl-L-methionine + CoproporphyrinogenIII <=> 2 CO2 + 2 L-Methionine + ProtoporphyrinogenIX + 2 5'-Deoxyadenosine | EC 1.3.98.3, 1.3.99.22
3. rxn26364 | protoporphyrinogen IX:menaquinone oxidoreductase | ProtoporphyrinogenIX + 3 Menaquinones <=> Protoporphyrin + 3 Menaquinols | EC 1.3.5.3
4. rxn02733 | Magnesium-protoporphyrin IX chelatase | H2O + ATP + Mg + Protoporphyrin <=> ADP + Phosphate + 3 H+ + Mg-protoporphyrin IX | EC 6.6.1.1
5. rxn02959 | S-adenosyl-L-methionine:magnesium-protoporphyrin-IX O-methyltransferase | S-Adenosyl-L-methionine + Mg-protoporphyrin IX <=> S-Adenosyl-homocysteine + Mg-Protoporphyrin IX 13-monomethyl ester | EC 2.1.1.11
6. rxn25160 | RXN-8797.c | H2O + NADPH + Mg-Protoporphyrin IX 13-monomethyl ester <=> NADP + 3 H+ + 13(1)-Hydroxy-Mg-protoporphyrin IX 13-monomethyl ester | EC 1.14.13.-
7. rxn25161 | RXN-8798.c | NADPH + 13(1)-Hydroxy-Mg-protoporphyrin IX 13-monomethyl ester => NADP + 3 H+ + 13(1)-Oxo-Mg-protoporphyrin IX 13-monomethyl ester | EC 1.14.13.-
8. rxn25162 | RXN-8799.c | NADPH + 13(1)-Oxo-Mg-protoporphyrin IX 13-monomethyl ester <=> NADP + 3 H+ + Divinylprotochlorophyllide | EC 1.14.13.-
9. rxn45223 | unnamed reaction | 2 ADP + 2 Phosphate + Divinyl chlorophyllide a + 2 Oxidized-ferredoxins <=> 2 H2O + 2 ATP + Divinylprotochlorophyllide + 2 Reduced-ferredoxins
10. rxn40559 | unnamed reaction | S-Adenosyl-L-methionine + 13(1)-Hydroxy-Mg-protoporphyrin IX 13-monomethyl ester <=> L-Methionine + H+ + 5'-Deoxyadenosine + 13(1)-Oxo-Mg-protoporphyrin IX 13-monomethyl ester
11. rxn43329 | unnamed reaction | S-Adenosyl-L-methionine + 13(1)-Oxo-Mg-protoporphyrin IX 13-monomethyl ester <=> L-Methionine + H+ + 5'-Deoxyadenosine + Divinylprotochlorophyllide
12. rxn46959 | unnamed reaction | H2O + S-Adenosyl-L-methionine + Mg-Protoporphyrin IX 13-monomethyl ester <=> L-Methionine + H+ + 5'-Deoxyadenosine + 13(1)-Hydroxy-Mg-protoporphyrin IX 13-monomethyl ester

Classes: Chlorophyllide a Biosynthesis; Chlorophyll a Biosynthesis; Chlorophyll Biosynthesis; Porphyrin Compound Biosynthesis; Cofactor, Prosthetic Group, Electron Carrier, and Vitamin Biosynthesis

Contained in: superpathway of bacteriochlorophyll a biosynthesis